Candidate Homo sapiens genes, from OCR of the figure and alias matching: FADS2, SLC27A6, CYP4A11, CYP4A22, RXRA
Candidate Mus musculus genes, from OCR of the figure and alias matching: Fads2, Slc27a6, Rxra

Caption: Genes from the PPAR signaling pathway that were in regions surrounding QTL associated with at least one trait using the Bayesian approach. Genes that are colored in blue, green and yellow were within 500kbs of a QTL associated with carcass conformation, carcass weight and carcass fat, respectively. The complete figure of the PPAR signaling pathway, showing all genes in this pathway, is contained in Additional file .
Paper: Whole genome association study identifies regions of the bovine genome and biological pathways involved in carcass trait performance in Holstein-Friesian cattle. Anthony G Doran, et al. BMC Genomics. 2014;15(1):837. PMC4192274, F2
Pathway figure: Genes from the PPAR signaling pathway that were in regions surrounding QTL associated with at least one trait using the Bayesian approach
